One subsystem of Ankrah2021 - Genome scale metabolic model of Drosophila gut microbe Lactobacillus plantarum (BioModels MODEL2002040006), a genome-scale metabolic model of Lactiplantibacillus plantarum: 150 reactions.

Boundary reactions, extracellular, leaves the system: L-alanyl-L-aspartate; L-alanyl-L-glutamine; L-alanyl-L-glutamate; L-alanylglycine; L-alanyl-L-histidine; L-alanyl-L-leucine; L-alanyl-L-threonine; Cys-Gly; Glycyl-L-asparagine; Glycyl-L-aspartate; Gly-Cys; Glycyl-L-glutamine; Glycyl-L-glutamate; Glycylleucine; Glycyl-L-methionine; Glycylphenylalanine; Glycylproline; Glycyl-L-tyrosine; L-Alanine; L-Arginine; L-Asparagine; L-Aspartate; L-Cysteine; L-Glutamine; Glycine; L-Histidine; L-Lysine; L-Phenylalanine; L-Proline; D-Serine; L-Serine; L-Threonine; L-Tryptophan; L-Tyrosine; Nitrite; Nitrate; Choline; Glycine betaine; Ornithine; Histamine; L-methionyl-L-alanine; Putrescine; Spermidine; meso-2,6-Diaminoheptanedioate; (2-Aminoethyl)phosphonate; L-2-hydroxyisocaproate; 2-methyl butanoic acid; 2-Methylbutanal; 2-methylbutanol; 2-methylpropanoic acid; 2-methylpropanal; 2-methylpropanol; (R)-3-(4-Hydroxyphenyl)lactate; 3-methylbutanoic acid; 3-methylbutanal; 3-methylbutanol; 4-Aminobutanoate; 4-Aminobenzoate; Acetate; Acetaldehyde; N-Acetyl-D-galactosamine; N-Acetyl-D-glucosamine; R Acetoin; S Acetoin; 2-Oxoglutarate; L-Arabinose; (R,R)-2,3-Butanediol; Benzaldehyde; Cellobiose; Citrate; Dihydroxyacetone; Diacetyl; Ethanolamine; Ethanol; Formate; D-Fructose; L-Fucose; Galactitol; D-Gluconate; Glycerol 3-phosphate; Glycolate; imidazole lactate; Indolelactate; D-Lactate; L-Lactate; Lactose; L-Malate; Maltose; D-Mannose; Melibiose; Methional; D-Mannitol; Orotate; Phenylacetaldehyde; Phenylethyl alcohol; Phenol; Phenyl lactate; Pyruvate; D-Ribose; D-Sorbitol; Succinate; Succinyl-CoA; Sucrose; Trehalose; D-Xylose; arsenite; CO2; Fe2+; Fe3+; H2; Mn2+; Sodium; Adenine; Cytosine; Thyminose; dUMP; Deoxyuridine; Guanine; Hypoxanthine; Inosine; Thymidine; Uracil; Uridine; Xanthine; Coenzyme A; Folate; Nicotinamide D-ribonucleotide; Riboflavin; 5,6,7,8-Tetrahydrofolate; Thiamin.

Boundary reactions, extracellular, both ways: L-Glutamate; L-Isoleucine; L-Leucine; L-Methionine; L-Valine; Ammonium; Sulfate; D-Glucose; Glycerol; H+; H2O; Hydrogen sulfide; O2; Phosphate; Biotin; Nicotinate; (R)-Pantothenate; Pyridoxamine; Pyridoxal 5-phosphate; Pyridoxine.

Subsystem: Exchange